PYGM (glycogen phosphorylase, muscle associated)
Homo sapiens, PhosphoSitePlus regulatory sites

Protein type: Carbohydrate Metabolism - starch and sucrose; EC 2.4.1.1; Endoplasmic reticulum; Phosphorylase; Transferase
UniProt: P11217

Modified sites with a known effect (1):
- S15 phosphorylation: QEKRKQIsVRGLAGV | function: protein conformation; enzymatic activity, induced | note: 14 residue phosphopeptide with phosphorylated S14, PYGM becomes activated in the absence of AMP and associates to a tetramer. | PMID 1150650
